Pathway figure: Linking Multi-Omics to Wheat Resistance Types to Fusarium Head Blight to Reveal the Underlying Mechanisms
Paper: Linking Multi-Omics to Wheat Resistance Types to Fusarium Head Blight to Reveal the Underlying Mechanisms. Fan Wu, et al. Int J Mol Sci. 2022 Feb;23(4):2280. PMC8880642, F1

Caption: A model illustrating pathways and different types of FHB resistance. The dotted arrows represent indirect interactions; the vertical upward arrows represent a positive correlation with resistance and the vertical downward arrows represent a negative correlation with resistance. EMP, glycolysis pathway; TCA, tricarboxylic acid cycle; APX, ascorbate peroxidase; PPO, polyphenol oxidase; HRGPs, hydroxyproline-rich glycoproteins; HCAA, Hydroxycinnamic acid amide; UGT, UDP-glucuronosyltransferase; ABC transporter, ATP-binding cassette transporter; GST, glutathione S-transferase; CYP450, cytochromes P450.
